PLEKHM2 (pleckstrin homology domain containing, family M (with RUN domain) member 2)
Signalling relations curated in SPIKE. Organism: Homo sapiens.

Interacts with: PARP3 (Y2H) [PMID 16169070]; SLC39A1 (Y2H) [PMID 17145710]